Candidate Homo sapiens genes, from OCR of the figure and alias matching: ABI2, ABI1

Caption: ABA INSENSITIVE 5 (ABI5) and ABRE BINDING FACTORs/ABRE-BINDING PROTEINs (ABFs/AREBs) function in feedback regulation of abscisic acid (ABA) pathway in Arabidopsis. In the presence of ABA, ABA receptors PYRABACTIN RESISTANCE PROTEINS/PYR-LIKE PROTEINS/REGULATORY COMPONENTS OF ABA RECEPTORs (PYR/PYL/RCARs) bind and inhibit phosphatases PHOSPHATASE 2Cs (PP2Cs), what in turn activates kinases, SNF1-RELATED PROTEIN KINASE 2s (SnRK2s). SnRK2s phosphorylate and activate ABI5 and ABFs/AREBs. Phosphatases PP2Cs, when not bound with ABA receptors PYR/PYL/RCAR, inhibit SnRK2s activity and thus ABI5 and ABFs/AREBs function. ABI5 is able to promote expression of PYL11 and PYL12 genes, which in turn strengthen ABA perception through PYR/PYL/RCAR receptors. ABF1 and ABF4/AREB2 trigger ABF2/AREB1 expression. On the other side, ABI5 and ABFs/AREBs activate expression of ABI1 and ABI2, genes encoding PP2Cs, which inhibits activity of SnRK2. Furthermore, ABF4/AREB2 promotes FYVE DOMAIN PROTEIN REQUIRED FOR ENDOSOMAL SORTING 1 (FYVE1) expression. FYVE1 positively regulates degradation of PYR/PYL/RCARs and diminishes ABF4/AREB2 and ABI5 activity. Inhibition of ABF4/AREB2 and ABI5 activity by FYVE1 is possible after its phosphorylation carried out by SnRK2s. P—phosphate group.
Paper: Updates on the Role of ABSCISIC ACID INSENSITIVE 5 (ABI5) and ABSCISIC ACID-RESPONSIVE ELEMENT BINDING FACTORs (ABFs) in ABA Signaling in Different Developmental Stages in Plants. Anna Collin, et al. Cells. 2021 Aug;10(8):1996. PMC8394461, F3
Pathway figure: Updates on the Role of ABSCISIC ACID INSENSITIVE 5 (ABI5) and ABSCISIC ACID-RESPONSIVE ELEMENT BINDING FACTORs (ABFs) in ABA Signaling in Different Developmental Stages in Plants
